MNXR133558: carbonyl reductase (NADPH)

Reaction: NADH + H(+) + cyclohex-2-enone = cyclohex-2-en-1-ol + NAD(+)
Mass and charge balanced.
Compounds:
- NADH (MNXM10; chebi:57945), C21H27N7O14P2, charge -2, SMILES NC(=O)C1=CN([C@@H]2O[C@H](COP(=O)([O-])OP(=O)([O-])OC[C@H]3O[C@@H](N4C=NC5=C4N=CN=C5N)[C@H](O)[C@@H]3O)[C@@H](O)[C@H]2O)C=CC1
- H(+) (MNXM1; mnx:PROTON), H, charge 1, SMILES [H+]
- cyclohex-2-enone (MNXM4541; chebi:15977), C6H8O, charge 0, SMILES O=C1C=CCCC1
- cyclohex-2-en-1-ol (MNXM164693; metacycM:CPD-23639), C6H10O, charge 0, SMILES OC1C=CCCC1
- NAD(+) (MNXM8; chebi:57540), C21H26N7O14P2, charge -1, SMILES NC(=O)C1=CC=C[N+]([C@@H]2O[C@H](COP(=O)([O-])OP(=O)([O-])OC[C@H]3O[C@@H](N4C=NC5=C4N=CN=C5N)[C@H](O)[C@@H]3O)[C@@H](O)[C@H]2O)=C1
EC numbers: 1.1.1; 1.1.1.184 (carbonyl reductase (NADPH)); 1.1.1.51 (3(or 17)beta-hydroxysteroid dehydrogenase)

The same reaction in each source database:
- SABIO-RK 7934: NADH + H+ + Cyclohex-2-enone = NAD+ + Cyclohex-2-en-1-ol
